EPN3 (epsin 3)
Signalling relations curated in SPIKE. Organism: Homo sapiens.

Interacts with: LAPTM5 (Y2H) [PMID 15231748]; RNF11 (IP) [PMID 15231748, 16189514]